# PKNOX1 (PBX/knotted 1 homeobox 1)

Organism: Homo sapiens
Source: OmniPath curated transcription factor targets

Targets, with the resources that list them (5):
- MEIS1 (Meis homeobox 1): CollecTRI, DoRothEA, HOCOMOCO, TRRUST; PMID 12732210
- PF4 (platelet factor 4): CollecTRI, DoRothEA, ExTRI, NTNU.Curated, TRRUST; PMID 12732210, 15187018
- PTPN6 (protein tyrosine phosphatase non-receptor type 6): CollecTRI, DoRothEA, JASPAR, SIGNOR, TRRUST; PMID 20864515
- SYP (synaptophysin): CollecTRI, DoRothEA, SIGNOR, TRRUST; PMID 20864515
- UGT2B17 (UDP glucuronosyltransferase family 2 member B17): CollecTRI, DoRothEA, HTRI, HTRIdb; PMID 12065766
